Organism: Bacillus subtilis 168
Source: SubtiWiki

Genes in order:
1. pdxS (BSU_00110): pyridoxal-5-phosphate synthase (synthase domain)
2. pdxT (BSU_00120): pyridoxal-5-phosphate synthase (glutaminase domain)

Repressed by: purR, spo0A

Operon: pdxS to pdxT operon
